EC 1.14.14.39: isoleucine N-monooxygenase

Other names: CYP79D3; CYP79D4
Class: Oxidoreductases (EC 1.-.-.-) > Acting on paired donors, with incorporation or reduction of molecular oxygen. The oxygen incorporated need not be derived from O2 (EC 1.14.-.-) > With reduced flavin or flavoprotein as one donor, and incorporation of one atom of oxygen (EC 1.14.14.-)
Reaction catalysed:
- L-isoleucine + 2 reduced [NADPH--hemoprotein reductase] + 2 O2 = (1E,2S)-2-methylbutanal oxime + 2 oxidized [NADPH--hemoprotein reductase] + CO2 + 3 H2O + 2 H(+)
Rhea reactions: L-isoleucine + 2 reduced [NADPH--hemoprotein reductase] + 2 O2 = (1E,2S)-2-methylbutanal oxime + 2 oxidized [NADPH--hemoprotein reductase] + CO2 + 3 H2O + 2 H(+) (RHEA:28602)
Comments:
- This enzyme, found in plants, catalyzes two successive N-hydroxylations of L-isoleucine, the committed step in the biosynthesis of the cyanogenic glucoside lotaustralin.
- The product of the two hydroxylations, N,N-dihydroxy-L-isoleucine, is labile and undergoes dehydration followed by decarboxylation, producing the oxime.
- It is still not known whether the decarboxylation is spontaneous or catalyzed by the enzyme.
- The enzyme can also accept L-valine, but with a lower activity. cf. EC 1.14.14.38.
- Formerly EC 1.14.13.117.
Cofactors recorded on its proteins: heme (4)
Pathways recorded on its proteins:
- Secondary metabolite biosynthesis (3)

Swiss-Prot proteins (4 in 2 organisms):
- Lotus japonicus (Lotus corniculatus var. japonicus): CYP79D3 (Q6J541), CYP79D4 (Q6J540)
- Manihot esculenta (Cassava) (Jatropha manihot): CYP79D1 (Q9M7B8), CYP79D2 (Q9M7B7)
